MNXR200207: reaction in the MetaNetX namespace

Reaction: 19-Hydroxycucurbitadienol (MNXM1556130) + a reduced flavin (MNXM728238) + O2 (MNXM735438) = 19,25-Dihydroxycucurbitadienol (MNXM1556131) + an oxidized flavin (MNXM729100) + H2O (WATER)
Not balanced or not checked.
Compounds:
- 19-Hydroxycucurbitadienol (MNXM1556130; keggC:C22433), C30H50O2, charge 0, SMILES CC(C)=CCC[C@@H](C)[C@H]1CC[C@@]2(C)[C@@H]3CC=C4[C@@H](CC[C@H](O)C4(C)C)[C@]3(CO)CC[C@]12C
- a reduced flavin (MNXM728238; chebi:62787), C12H11N4O2*, charge 0, SMILES [*]N1C2=CC(C)=C(C)C=C2NC2=C1NC(=O)NC2=O
- O2 (MNXM735438; chebi:15379), O2, charge 0, SMILES O=O
- 19,25-Dihydroxycucurbitadienol (MNXM1556131; keggC:C22434), C30H50O3, charge 0, SMILES C[C@H](C/C=C/C(C)(C)O)[C@H]1CC[C@@]2(C)[C@@H]3CC=C4[C@@H](CC[C@H](O)C4(C)C)[C@]3(CO)CC[C@]12C
- an oxidized flavin (MNXM729100; chebi:60531), C12H8N4O2*, charge -1, SMILES [*]N1C2=CC(C)=C(C)C=C2N=C2C(=O)[N-]C(=O)N=C21
- H2O (WATER; mnx:WATER), H2O, charge 0, SMILES [H]O[H]
EC numbers: 1.14.14

The same reaction in each source database:
- MetaCyc RXN-23683: 19-hydroxycucurbitadienol + a reduced [NADPH-hemoprotein reductase] + dioxygen => 19,25-dihydroxycucurbitadienol + an oxidized [NADPH-hemoprotein reductase] + H2O
